GRIP1: pathway-derived functional interactions
Reactome functional interaction network. Organism: Homo sapiens.

- GRIP1 is acted on by [catalysis] NSF, PRKCA, PRKCB, PRKCG.
- GRIP1 is functionally linked, without direction, to [shared input] AP2A1, AP2A2, AP2B1, AP2M1, AP2S1, GRIA1, GRIA2, GRIA3, GRIA4.
- GRIP1 is inhibited by (-) [inhibition, shared input] PICK1.
- GRIP1 is inhibited by (-) [inhibition] TSPAN7.